Ortholog: vinylphenol reductase
KEGG ortholog K29167
Symbol: VPR
EC: 1.3.1.131
